5-Acetamidopentanoate (cpd01979) in ModelSEED biochemistry

formula C7H12NO3, charge -1, mass 158.0; SMILES CC(=O)NCCCCC(=O)[O-]; InChIKey TZZSWAXSIGWXOS-UHFFFAOYSA-M

Synonyms: 5-(acetylamino)pentanoate; 5-acetamidovalerate

KEGG C03087; MetaCyc 5-ACETAMIDOVALERATE; ChEBI 79193

Formed in:
- H2O + NAD + 2-Oxo-6-acetamidocaproate => NADH + CO2 + H+ + 5-Acetamidopentanoate (rxn02893, EC 1.1.1.-, 1.2.4.-)
Consumed in:
- H2O + 5-Acetamidopentanoate <=> Acetate + 5-Aminopentanoate (rxn01632, EC 3.5.1.-, 3.5.1.63)
- H2O + 2-Oxoglutarate + 5-Acetamidopentanoate <=> L-Glutamate + Acetate + 5-Oxopentanoate (rxn27437, EC 2.6.1.-)